KIAA0825
Organism: Homo sapiens
Identifier: Q8IV33
Protein name: Uncharacterized protein KIAA0825

Regulation collected from pathway and interaction resources:
1. E2F4 (Transcription factor E2F4) regulates transcription of KIAA0825 [HTRIdb; PMID 17531812]
2. FOXP3 (Forkhead box protein P3) regulates transcription of KIAA0825 [HTRIdb; PMID 20554955]

Intercellular roles and location: intracellular, transmembrane